Automatic matches of the figure's words to Homo sapiens gene names (unchecked): LYN, BTK, SYK, GRB2, BLNK, FYN, PLCG2

Caption: B-cell receptor signaling in CLL. (A) The BCR is composed of membrane immunoglobulin bound to CD79a/CD79b. Antigen binding induces CD79a/CD79b ITAM recruitment of Syk and Lyn initiating the signaling cascade. (B) Signalosome complex. Phosphorylation of CD79a/CD79b recruits a number of kinases and adaptor proteins, which form the initial signaling complex of the BCR. (C) Intermediate activation. Signalosome activation recruits a number of additional kinases leading to activation down 3 main pathways: Btk, PLC-γ2, and PI3K. Btk is phosphorylated by itself; Syk, and Lyn, which lead to phosphorylation of PLC-γ2, activation of NFκB; and recruitment of PIP5K. PLC-γ2 is phosphorylated by Btk and Syk and leads to production of DAG and IP3. PI3K activation leads to phosphorylation of PIP2 to PIP3.
Paper: The B-cell receptor signaling pathway as a therapeutic target in CLL. Jennifer A. Woyach, et al. Blood. 2012 Aug 9;120(6):1175-1184. PMC3418714, F1
Pathway figure: B-cell receptor signaling in CLL
